Relations of Homo sapiens SLC34A3 in Comparative Toxicogenomics Database, through Pathway Commons

SLC34A3 is affected by Resveratrol [PMID 23557933]; aristolochic acid A [PMID 33212167]; cyclosporin A [PMID 27989131]; picene [PMID 32251684]; sodium arsenite [PMID 34032870, 37682722]; sunitinib [PMID 31533062].